A compound

Properties
Formula: C22H26NO3
Exact mass: 352.1913
Mol weight: 352.4467

This compound is Clidinium.
KEGG compound C07853

Cross-references
CAS: 7020-55-5
PubChem: 10055
ChEBI: 3743
NIKKAJI: J350.296A
